A KEGG ortholog group

Functional classification
- KEGG Orthology (KO) > Not Included in Pathway or Brite > Unclassified: genetic information processing > Viral proteins

This ortholog is Kuttervirus RNA polymerase ADP-ribosylase.
KEGG ortholog K26613
